MNXR137486: Cyclopropylation-1-for-alpha-meroacid-3

Reaction: alpha-meroacyl-3-ACP-2-cyclopropane-rings + S-adenosyl-L-homocysteine = S-adenosyl-L-methionine + cis-21-cis-37--C52oyl-ACP
Not balanced or not checked.
Compounds:
- alpha-meroacyl-3-ACP-2-cyclopropane-rings (MNXM10675; seedM:cpd16907)
- S-adenosyl-L-homocysteine (MNXM1102167; chebi:57856), C14H20N6O5S, charge 0, SMILES NC1=NC=NC2=C1N=CN2[C@@H]1O[C@H](CSCC[C@H]([NH3+])C(=O)[O-])[C@@H](O)[C@H]1O
- S-adenosyl-L-methionine (MNXM1363767; chebi:59789), C15H23N6O5S, charge 1, SMILES C[S+](CC[C@H]([NH3+])C(=O)[O-])C[C@H]1O[C@@H](N2C=NC3=C2N=CN=C3N)[C@H](O)[C@@H]1O
- cis-21-cis-37--C52oyl-ACP (MNXM8427; seedM:cpd16924)

The same reaction in each source database:
- ModelSEED rxn13442 (Cyclopropylation-1-for-alpha-meroacid-3; CY1AMER3): S-Adenosyl-L-methionine + cis-21-cis-37--C52oyl-ACP = S-Adenosyl-homocysteine + H+ + alpha-meroacyl-3-ACP-2-cyclopropane-rings
